# Cilgavimab (USAN)
KEGG drug D11994
Also called: Cilgavimab (genetical recombination) (JAN)

Properties
- Formula: C6626H10218N1750O2078S44
- Exact mass: 148959.5394
- Mol weight: 149051.44
- Type: Peptide Monoclonal antibody
- Sequence: (Heavy chain) EVQLVESGGG LVKPGGSLRL SCAASGFTFR DVWMSWVRQA PGKGLEWVGR IKSKIDGGTT DYAAPVKGRF TISRDDSKNT LYLQMNSLKT EDTAVYYCTT AGSYYYDTVG PGLPEGKFDY WGQGTLVTVS SASTKGPSVF PLAPSSKSTS GGTAALGCLV KDYFPEPVTV SWNSGALTSG VHTFPAVLQS SGLYSLSSVV TVPSSSLGTQ TYICNVNHKP SNTKVDKRVE PKSCDKTHTC PPCPAPEFEG GPSVFLFPPK PKDTLYITRE PEVTCVVVDV SHEDPEVKFN WYVDGVEVHN AKTKPREEQY NSTYRVVSVL TVLHQDWLNG KEYKCKVSNK ALPASIEKTI SKAKGQPREP QVYTLPPSRE EMTKNQVSLT CLVKGFYPSD IAVEWESNGQ PENNYKTTPP VLDSDGSFFL YSKLTVDKSR WQQGNVFSCS VMHEALHNHY TQKSLSLSPG K (Light chain) DIVMTQSPDS LAVSLGERAT INCKSSQSVL YSSNNKNYLA WYQQKPGQPP KLLMYWASTR ESGVPDRFSG SGSGAEFTLT ISSLQAEDVA IYYCQQYYST LTFGGGTKVE IKRTVAAPSV FIFPPSDEQL KSGTASVVCL LNNFYPREAK VQWKVDNALQ SGNSQESVTE QDSKDSTYSL SSTLTLSKAD YEKHKVYACE VTHQGLSSPV TKSFNRGEC (Disulfide bridge: H22-H98, H158-H214, H234-L219, H240-H'240, H243-H'243, H275-H335, H381-H439, H'22-H'98, H'158-L'214, H'234-L'219, H'275-H'335, H'381-H'439, L23-L94, L139-L199, L'23-L'94, L'139-L'199)

Efficacy
- Antiviral

Targets
- SARS-CoV-2 spike glycoprotein S1

Pathways of the targets
- Viral genome structure (ko03230)
- Virion - Coronavirus (ko03262)

Class
- Antiviral
- DG03174  Anti-SARS-CoV-2 agent

Classification
- Drug groups > Antiviral > DG03174  Anti-SARS-CoV-2 agent
- Antimicrobials > Antivirals > Entry, fusion or uncoating inhibitor > Coronavirus spike protein

Comment
- Treatment and prevention of SARS-CoV-2 infection

Cross-references
- CAS: 2420563-99-9
- PubChem: 497620407
